# Glycine, serine and arginine metabolism
KEGG network variation map nt06033, Homo sapiens
Category: Pathway view; Amino acid metabolism

## Members
Glycine cleavage system, Gly to MTHF (N01613): Gly+Lipoyl-H -- GLDC >> AMT -> MTHF+Dihydrolipoyl-H
Dihydrolipoamide dehydrogenase (N01610): Dihydrolipoyl-H -- DLD -> Lipoyl-H
Glycine cleavage system (N01611): GCSH == (GLDC+AMT+DLD)
Glycine metabolism, Ser to Gly (N01791): Ser+THF -- SHMT -> Gly+MTHF
Serine biosynthesis (N01608): 3-PGA -- PHGDH >> PSAT1 >> PSPH -> Ser
Betaine metabolism (N01789): GB -- BHMT >> DMGDH -> Sarcosine -- (SARDH,PIPOX) -> Gly
Creatine pathway (N01612): Arg+Gly -- GATM >> GAMT -> Cr -- CK -> Crn
Transport of creatine (N01615): Cr -- SLC6A8 -> Cr(intracellular)
Proline biosynthesis, Orn to Pro (N01618): Orn -- OAT >> PYCR -> Pro
Proline degradation (N01622): Pro -- PRODH >> ALDH4A1 -> Glu
Spermine biosynthesis (N01623): Orn -- ODC1 -> Put -- SRM >> SMS -> Spm

## Diseases
Glycine encephalopathy (H00191)
Cerebral creatine deficiency syndrome (H00849)
Hyperprolinemia (H00190)

## Cross-references
PATH: hsa00260 hsa00330 hsa00670
MD: hsa_M00621 hsa_M00020 hsa_M00974 hsa_M00047 hsa_M00972 hsa_M00970
